MNXR166803: reaction in the MetaNetX namespace

Reaction: a 1,2-diacyl-sn-glycero-3-phosphocholine (MNXM1364390) + 2 H2O (WATER) = sn-glycerol 3-phosphocholine (MNXM1369256) + 2 a carboxylate (MNXM739611)
Not balanced or not checked.
Compounds:
- a 1,2-diacyl-sn-glycero-3-phosphocholine (MNXM1364390; chebi:57643), C10H18NO8P*2, charge 0, SMILES [*]C(=O)OC[C@H](COP(=O)([O-])OCC[N+](C)(C)C)OC([*])=O
- H2O (WATER; mnx:WATER), H2O, charge 0, SMILES [H]O[H]
- sn-glycerol 3-phosphocholine (MNXM1369256; chebi:16870), C8H20NO6P, charge 0, SMILES C[N+](C)(C)CCOP(=O)([O-])OC[C@H](O)CO
- a carboxylate (MNXM739611; chebi:29067), CO2*, charge -1, SMILES [*]C(=O)[O-]

The same reaction in each source database:
- Rhea 32907: a 1,2-diacyl-sn-glycero-3-phosphocholine + 2 H2O = sn-glycerol 3-phosphocholine + 2 a carboxylate + 2 H(+)
